A biochemical reaction

## Equation
trans,trans-Farnesyl diphosphate + 3 Isopentenyl diphosphate <=> all-trans-Hexaprenyl diphosphate + 3 Diphosphate

## Compounds
* Diphosphate (C00013, H4P2O7)
* Isopentenyl diphosphate (C00129, C5H12O7P2)
* trans,trans-Farnesyl diphosphate (C00448, C15H28O7P2)
* all-trans-Hexaprenyl diphosphate (C01230, C30H52O7P2)

## Substrate-product pairs
* Isopentenyl diphosphate / all-trans-Hexaprenyl diphosphate (RC00279)

## Pathways
* Terpenoid backbone biosynthesis (map00900)
* Biosynthesis of secondary metabolites (map01110)

The reaction described above: (2E,6E)-farnesyl-diphosphate:isopentenyl-diphosphate farnesyltranstransferase (adding 3 isopentenyl units)
KEGG reaction R09245

## Enzymes
* hexaprenyl diphosphate synthase [(2E,6E)-farnesyl-diphosphate specific] (EC 2.5.1.83)

## Orthologs
* hexaprenyl diphosphate synthase (hexPS, COQ1, K05355): budding yeast COQ1
* hexaprenyl diphosphate synthase small subunit (hexs-a, K21274)
* hexaprenyl diphosphate synthase large subunit (hexs-b, K21275)

## Comment
* 3-step reaction
* see R02061+R07475+R05613

## Cross-references
* RHEA: 27562
